Curated chemical-gene interactions, Comparative Toxicogenomics Database
Organism: Salmo salar

Effects on cell and tissue processes:
- [Dichlorodiphenyl Dichloroethylene affects peptide metabolic process] which results in decreased abundance of the compound, in Hepatocytes, Cells, Cultured (PMID 29148584)

Compound: prolylglycine (MeSH C057749)
